Published model S_coilicolor_fixed: genome-scale metabolic model of an organism that the file does not name

The model has 1015 reactions, 759 metabolites and 0 genes. Metabolites by compartment: cytosol 643, extracellular 116.
The model file names no subsystems; reactions are grouped by the subsystem or pathway that their identifiers have in BiGG, VMH, KEGG or MetaCyc, so a group may be only a fragment of its pathway.

Subsystems (reactions, genes):
- Reactions with no subsystem: 745, 0
- Transport: 154, 0
- Exchange and demand reactions: 116, 0

Biomass reaction BIOMASS SYNTHESIS: 47 ATP + 0.044 CARBOHYDRATE + 0.036 Deoxyribonucleic acid + 0.11 PEPTIDOGLYCAN + 0.027 PHOSPHOLIPID + 0.412 Protein + 0.167 Ribonucleic acid + 0.03 SMALLMOLECULES + 0.018 TAG + 0.066 TEICH <=> 47 ADP + 47 PI